Possible Homo sapiens genes, matched automatically to the figure's text: EGFR, PIAS1, FOXO1, CTNNB1

Caption: Interacting compounds and PTMs of PPARγ that regulate its function in the endothelium. Activation of PPARγ itself inhibits phosphorylation of ERK1/2 and promotes the PI3K/AKT/eNOS/NO cascade. These two pathways collectively inhibit EC death, decrease leukocyte adhesion to the activated endothelium, and reduce permeability of the arterial wall. The upregulation of PPARγ can also inhibit the expression of NF-kB and reduce atherosclerotic inflammation. PPARγ has a reverse inhibitory effect on the WNT/β-Catenin signaling pathway (i.e., activation of PPARγ inhibits the activity of this pathway) and LOX-1 expression (via activation of AMPK and miR-590-5p, or inhibition of ROS and NF-kB). Upstream ERK1/2 hinders the activity of PPARγ. The main PTMs of PPARγ associated with atherosclerosis include acetylation and sumoylation. Acetylation promotes the secretion of IL-6, NOX2, iNOS and other substances responsible for inducing oxidative stress and inflammation. The TZD rosiglitazone has been shown to inhibit PPARγ acetylation. PPARγ sumoylation can be induced by HG/HF/PA via the ROS–IKK–PIAS1 pathway. SUMOylated PPARγ readily interacts with FOXO1, contributing to endothelial IR. Abbreviations: ERK, extracellular regulated protein kinase; PI3K, phosphatidylinositol 3-kinase; NF-kB, nuclear factor kappa B; NOX, NADPH oxidase; rosi, rosiglitazone; RXR, retinoid X receptor; iNOS, inducible NO synthase; IKK, IkB kinase; HG, high glucose; HF, high fat; PA, palmitic acid; PIAS1, protein inhibitor of activated STAT1; PPARγ, peroxisome proliferator-activated receptor γ; oxLDL, oxidized-low-density lipoprotein; LOX-1, lectin-like receptor for oxidized LDL; AMPK, AMP-activated protein kinase; IR, insulin resistance. The red lines represent promotion and the black ones represent inhibition. Meanwhile, the solid lines represent direct action, and the dotted lines represent indirect action, indicating omitted processes.
Paper: PPARγ in Atherosclerotic Endothelial Dysfunction: Regulatory Compounds and PTMs. Jinwen Luan, et al. Int J Mol Sci. 2023 Oct;24(19):14494. PMC10572723, F3
Pathway figure: Interacting compounds and PTMs of PPARG that regulate its function in the endothelium
